Relations of Homo sapiens GDPD5 in HumanCyc, through Pathway Commons
These relations were computed from reaction records, so a cited paper may support only one of the underlying steps.

GDPD5 catalyses a step that precedes the step catalysed by GPAM [PMID 14702039, 18238778, 18667693, 18718904, 19336658]; GPAT2 [PMID 14702039, 18238778, 18667693, 18718904, 19336658]; GPAT3; GPAT4 [PMID 14702039, 17170135, 18238778, 18667693, 18718904]; PGS1; SULT1C3; SULT1E1.
GDPD5 controls consumption of an sn-glycerol 3-phosphate.
GDPD5 controls production of alcohol; sn-glycerol 3-phosphate(2-) [PMID 14702039, 18667693].